MMP1
Organism: Homo sapiens
Protein name: Interstitial collagenase

Ligands in cell-cell communication lists:
1. MMP7 (Matrilysin): listed by NicheNet v2
2. TIMP1 (Metalloproteinase inhibitor 1): listed by NicheNet v2